A KEGG ortholog group

## Reactions catalysed
Pyruvate + D-Glyceraldehyde 3-phosphate <=> 1-Deoxy-D-xylulose 5-phosphate + CO2 (R05636)

## Pathways
Thiamine metabolism (map00730)
Terpenoid backbone biosynthesis (map00900)
Metabolic pathways (map01100)
Biosynthesis of secondary metabolites (map01110)

## Modules
C5 isoprenoid biosynthesis, non-mevalonate pathway (M00096)

## Functional classification
Enzymes > 2. Transferases > 2.2  Transferring aldehyde or ketonic groups > 2.2.1  Transketolases and transaldolases > 2.2.1.7  this ortholog

This ortholog is 1-deoxy-D-xylulose-5-phosphate synthase.
KEGG ortholog K01662
Symbol: dxs
EC: 2.2.1.7

## Genes in model organisms
Arabidopsis thaliana (thale cress): DXPS1, CLA1, DXPS3
Escherichia coli K-12 MG1655: dxs
Bacillus subtilis subsp. subtilis 168: dxs
Oryza sativa japonica (Japanese rice): CLA1, 4340090, DXPS
Mycobacterium tuberculosis H37Rv: dxs1, dxs2
Pseudomonas aeruginosa PAO1: dxs
Synechocystis sp. PCC 6803: sll1945

## Cross-references
COG: COG1154
GO: 0008661

## References
Estevez JM et al. Analysis of the expression of CLA1, a gene that encodes the 1-deoxyxylulose 5-phosphate synthase of the 2-C-methyl-D-erythritol-4-phosphate pathway in Arabidopsis. Plant Physiol 124:95-104 (2000) doi:10.1104/pp.124.1.95
